N1-(3,4-dihydroxybenzoyl)-N8,N'8-citryl-bis(spermidine) (cpd22969) in ModelSEED biochemistry

formula C27H48N6O8, charge 2, mass 582.0; SMILES [NH3+]CCC[NH2+]CCCCNC(=O)CC(O)(CC(=O)NCCCC[NH2+]CCCNC(=O)c1ccc(O)c(O)c1)C(=O)[O-]; InChIKey WFTUITCRVHXYNE-UHFFFAOYSA-P

Synonyms: N(1)-(3,4-dihydroxybenzoyl)-N(8),N'(8)-citryl-bis(spermidine)

MetaCyc CPD-11481; ChEBI 149594

Formed in:
- ATP + Spermidine + 3,4-dihydroxybenzoate-spermidine-citrate <=> PPi + AMP + H+ + N1-(3,4-dihydroxybenzoyl)-N8,N'8-citryl-bis(spermidine) (rxn21036)
- 34-DHB-AsbD-Proteins + N8,N'8-citryl-bis(spermidine) <=> H+ + N1-(3,4-dihydroxybenzoyl)-N8,N'8-citryl-bis(spermidine) + Holo-AsbD-Proteins (rxn21040)
- 34-DHB-AsbD-Proteins + N8,N'8-citryl-bis(spermidine) <=> H+ + ACP + N1-(3,4-dihydroxybenzoyl)-N8,N'8-citryl-bis(spermidine) (rxn41794)
- N8,N'8-citryl-bis(spermidine) + 3,4-dihydroxybenzoyl-[aryl-carrier protein] <=> H+ + N1-(3,4-dihydroxybenzoyl)-N8,N'8-citryl-bis(spermidine) + holo-[aryl-carrier protein] (rxn55586)
Consumed in:
- 34-DHB-AsbD-Proteins + N1-(3,4-dihydroxybenzoyl)-N8,N'8-citryl-bis(spermidine) <=> H2O + petrobactin (rxn21037)
- 34-DHB-AsbD-Proteins + N1-(3,4-dihydroxybenzoyl)-N8,N'8-citryl-bis(spermidine) <=> H+ + ACP + petrobactin (rxn46496)
- N1-(3,4-dihydroxybenzoyl)-N8,N'8-citryl-bis(spermidine) + 3,4-dihydroxybenzoyl-[aryl-carrier protein] <=> H+ + petrobactin + holo-[aryl-carrier protein] (rxn55538)